Caption: Antiapoptotic effect of HT on the extrinsic apoptotic pathway. Created with BioRender.com. https://app.biorender.com (accessed on 30 August 2024)
Paper: Hydroxytyrosol: A Promising Therapeutic Agent for Mitigating Inflammation and Apoptosis. Wafa Ali Batarfi, et al. Pharmaceutics. 2024 Dec;16(12). PMC11728517, F5
Pathway figure: Antiapoptotic effect of HT on the extrinsic apoptotic pathway
